photosynthetic 3-hydroxybutanoate biosynthesis (engineered)

Organisms with evidence: Homo sapiens, Escherichia coli str. K-12 substr. MG1655, [Candida] boidinii, Thermotoga maritima, Mycoplasmoides pneumoniae M129, Spinacia oleracea, Lactobacillus delbrueckii subsp. bulgaricus, Synechocystis sp. PCC 6803, Arabidopsis thaliana, Lactococcus lactis, Methanocaldococcus jannaschii, Methanothermobacter thermautotrophicus str. Delta H, Pyrococcus woesei, Pyrococcus furiosus, Enterococcus faecalis, Escherichia coli B, Rhodospirillum rubrum, Thermococcus kodakarensis, Zea mays, Synechococcus elongatus PCC 7942 = FACHB-805, Saccharomyces cerevisiae, Hevea brasiliensis, Streptococcus mutans, Lactiplantibacillus plantarum, Methylorubrum extorquens AM1, Thermoproteus tenax, Streptococcus sanguinis, Ascaris suum, Pseudomonas simiae, Clostridium kluyveri, Cupriavidus necator, Metallosphaera sedula, Cereibacter sphaeroides, Clostridium acetobutylicum ATCC 824, Methylibium petroleiphilum PM1, Methanothermococcus thermolithotrophicus, Zoogloea ramigera, Clostridium acetobutylicum, Clostridium beijerinckii, Chlamydomonas reinhardtii, Synechocystis sp. PCC 6803 substr. Kazusa, Escherichia coli K-12
Source: MetaCyc
The source copy stores no step order; order and directions below are inferred from shared metabolites.

Identifier: PWY-7218
Synonyms: photosynthetic 3-hydroxybutyrate biosynthesis (engineered)
Pathway class: Storage Compound Biosynthesis
Sub-pathways: photosynthesis light reactions; Calvin-Benson-Bassham cycle; (R)- and (S)-3-hydroxybutanoate biosynthesis (engineered)
Expected taxonomic range: Bacteria
Key reactions: ribulose bisphosphate carboxylase; photosystem II; photosystem I

Reaction steps:
1. 3-phospho-D-glycerate + ATP <=> 3-phospho-D-glyceroyl phosphate + ADP (EC 2.7.2.3; PHOSGLYPHOS-RXN)
   enzyme: phosphoglycerate kinase [Homo sapiens], encoded by PGK2 (P07205); located in cytosol
   enzyme: phosphoglycerate kinase [Escherichia coli], encoded by pgk (b2926); cofactors: Mg2+; located in cytosol
   enzyme: phosphoglycerate kinase [Candida boidinii], encoded by PGK (Q5KTR2)
   enzyme: phosphoglycerate kinase [Thermotoga maritima], encoded by pgk (TM_0689); located in cytosol
   enzyme: 3-phosphoglycerate kinase, gene not recorded (protein cytosolic 3-phosphoglycerate kinase); inhibited by ATP
   enzyme: phosphoglycerate kinase [Mycoplasma pneumoniae], encoded by pgk (MPN_429); located in cytosol
   enzyme: phosphoglycerate kinase [Homo sapiens], encoded by PGK1 (MIG10)
   enzyme: 3-phosphoglycerate kinase [Spinacia oleracea], encoded by PGK1 (P29409); inhibited by ATP; located in chloroplast
   enzyme: phosphoglycerate kinase [Lactobacillus delbrueckii], encoded by pgk (O32756)
   enzyme: phosphoglycerate kinase [Synechocystis sp. PCC 6803], encoded by pgk; located in cytosol
   follows step 13
2. 3-phospho-D-glyceroyl phosphate + NADPH + H+ => D-glyceraldehyde 3-phosphate + phosphate + NADP+ (EC 1.2.1.13; 1.2.1.13-RXN)
   enzyme: glyceraldehyde-3-phosphate dehydrogenase [Arabidopsis thaliana], encoded by GapA-1 (At3g26650)
3. D-glyceraldehyde 3-phosphate <=> glycerone phosphate (EC 5.3.1.1; TRIOSEPISOMERIZATION-RXN)
   enzyme: triosephosphate isomerase [Lactococcus lactis], encoded by tpiA (LL1134)
   enzyme: D-glyceraldehyde-3-phosphate aldose-ketose-isomerase [Methanocaldococcus jannaschii], encoded by tpiA (MJ1528)
   enzyme: triosephosphate isomerase [Lactobacillus delbrueckii], encoded by tpiA (O32757)
   enzyme: triose phosphate isomerase, gene not recorded (protein cytosolic triose phosphate isomerase); inhibited by β-D-fructose 1,6-bisphosphate, 2-phosphoglycolate, succinate, ATP, citrate, 2-phospho-D-glycerate (competitive), 2,3-diphospho-D-glycerate (competitive), β-D-glucose 6-phosphate, β-D-fructofuranose 6-phosphate, 3-phospho-D-glycerate (competitive), α-D-glucopyranose 1-phosphate, phosphoenolpyruvate (competitive), chloroacetol-phosphate (irreversible)
   enzyme: triosephosphate isomerase [Methanothermobacter thermautotrophicus], encoded by tpiA (MTH_1041)
   enzyme: triosephosphate isomerase [Thermotoga maritima], encoded by pgk (TM_0689); located in cytosol
   enzyme: triosephosphate isomerase [Synechocystis sp. PCC 6803], encoded by tpiA (Q95554)
   enzyme: triosephosphate isomerase [Homo sapiens], encoded by TPI1 (P60174)
   enzyme: triose phosphate isomerase [Pyrococcus woesei], encoded by tpiA (P62003)
   enzyme: triosephosphate isomerase [Mycoplasma pneumoniae], encoded by tpiA (MPN_629)
   enzyme: triosephosphate isomerase, gene not recorded (protein cytosolic triosephosphate isomerase); inhibited by iodoacetate, arsenate (competitive), 2-phosphoglycolate (competitive), copper sulfate, p-hydroxymercuribenzoate
   enzyme: triose-phosphate isomerase [Arabidopsis thaliana], encoded by CTIMC (At3g55440); inhibited by glutathione disulfide
   enzyme: triosephosphate isomerase, gene not recorded (protein plastidic triosephosphate isomerase); inhibited by p-hydroxymercuribenzoate, copper sulfate, iodoacetate, arsenate (competitive), 2-phospho-D-glycerate (competitive)
   enzyme: triose-phosphate isomerase [Escherichia coli], encoded by tpiA (b3919); inhibited by 2-phosphoglycolate (competitive); located in cytosol
4. glycerone phosphate + D-glyceraldehyde 3-phosphate <=> β-D-fructose 1,6-bisphosphate (EC 4.1.2.13; F16ALDOLASE-RXN)
   enzyme: fructose-1,6-bisphosphate aldolase, gene not recorded (protein cytosolic fructose-bisphosphate aldolase)
   enzyme: D-fructose-1,6-bisphosphate D-glyceraldehyde-3-phosphate-lyase (glycerone-phosphate-forming) [Methanocaldococcus jannaschii], encoded by MJ1585
   enzyme: fructose-1,6-bisphosphate aldolase, gene not recorded (protein fructose-1,6-bisphosphate aldolase subunit); inhibited by D-ribose 5-phosphate (competitive), AMP (competitive), ADP (competitive), ATP
   enzyme: fructose bisphosphate aldolase, gene not recorded (protein fructose bisphosphate aldolase subunit); inhibited by EDTA
   enzyme: fructose-bisphosphate aldolase [Homo sapiens], encoded by ALDOC (P09972), ALDOA (P04075)
   enzyme: fructose-1,6-bisphosphate aldolase [Spinacia oleracea], encoded by FBA2 (P16096); located in chloroplast
   enzyme: fructose-1,6-bisphosphate aldolase, gene not recorded; activated by D-ribose 5-phosphate; inhibited by L-dehydro-ascorbate, phosphoenolpyruvate, D-gluconate 6-phosphate
   enzyme: fructose-bisphosphate aldolase, gene not recorded
   enzyme: fructose bisphosphate aldolase [Escherichia coli], encoded by fbaA (b2925); cofactors: Zn2+; activated by ammonium, K+; inhibited by Ni2+, EDTA; located in cell wall (sensu Gram-negative Bacteria), inner membrane (sensu Gram-negative Bacteria), cytosol
   enzyme: fructose-1,6-bisphosphate aldolase [Methanocaldococcus jannaschii], encoded by aroA' (MJ0400)
   enzyme: fructose-bisphosphate aldolase, gene not recorded; cofactors: Zn2+
   enzyme: fructose-1,6-bisphosphate aldolase [Spinacia oleracea], encoded by FBA1 (P29356); located in cytosol
   enzyme: fructose-bisphosphate aldolase [Escherichia coli], encoded by fbaB (b2097); activated by citrate; inhibited by borohydride (irreversible); located in cytosol
   enzyme: fructose-1,6-bisphosphate aldolase [Pyrococcus furiosus], encoded by fba (PF1956); activated by citrate
   enzyme: D-fructose 1,6-bisphosphate aldolase, gene not recorded (protein fructose-1,6-biphosphate aldolase); inhibited by glycerone phosphate (competitive)
   enzyme: fructose-bisphosphate aldolase [Mycoplasma pneumoniae], encoded by fba (MPN_025)
   enzyme: fructose-bisphosphate aldolase [Homo sapiens], encoded by ALDOB (P05062); located in cytoplasm
   enzyme: fructose-bisphosphate aldolase [Enterococcus faecalis], encoded by fba
   enzyme: fructose-bisphosphate aldolase [Synechocystis sp. PCC 6803], encoded by fbaA (sll0018), fbaB (slr0943)
   follows step 2
5. β-D-fructose 1,6-bisphosphate + H2O => β-D-fructofuranose 6-phosphate + phosphate (EC 3.1.3.11; F16BDEPHOS-RXN)
   enzyme: fructose-1,6-bisphosphatase [Arabidopsis thaliana], encoded by FINS1 (At1g43670); located in cytoplasm, nucleus
   enzyme: fructose-1,6-bisphosphatase [Escherichia coli], encoded by fbp (b4232); cofactors: Mg2+; activated by sulfate, citrate, phosphoenolpyruvate; inhibited by β-D-glucose 6-phosphate, β-D-fructose 2,6-bisphosphate (competitive), phosphoenolpyruvate, AMP (noncompetitive); located in cytosol
   enzyme: fructose-1,6-bisphosphatase [Homo sapiens], encoded by FBP1 (P09467), FBP2 (O00757)
   enzyme: fructose 1,6-bisphosphatase [Synechocystis sp. PCC 6803], encoded by slr2094; inhibited by AMP
   enzyme: fructose-1,6-bisphosphatase [Escherichia coli], encoded by glpX (b3925); cofactors: Mn2+; activated by phosphoenolpyruvate; inhibited by phosphate (competitive), ADP, Li+; located in cytosol
   enzyme: fructose 1,6-bisphosphatase [Arabidopsis thaliana], encoded by HCEF1 (At3g54050); located in chloroplast stroma, chloroplast
   enzyme: fructose-1,6-biphosphate phosphatase [Escherichia coli], encoded by phoA (b0383); located in periplasm (sensu Gram-negative Bacteria)
   enzyme: fructose 1,6-bisphosphatase [Escherichia coli], encoded by ybhA (b0766); cofactors: Mg2+; located in cytosol
   enzyme: fructose-1,6-bisphosphatase [Escherichia coli], encoded by yggF (b2930); cofactors: Mn2+; activated by L-dithiothreitol; inhibited by phosphate, Li+, potassium chloride, ATP; located in cytosol
   enzyme: fructose 1,6-bisphosphatase [Synechocystis sp. PCC 6803], encoded by fbp (slr0952)
6. β-D-fructofuranose 6-phosphate + D-glyceraldehyde 3-phosphate <=> D-erythrose 4-phosphate + D-xylulose 5-phosphate (EC 2.2.1.1; 2TRANSKETO-RXN)
   enzyme: D-fructose 6-phosphate:D-glyceraldehyde-3-phosphate glycolaldehydetransferase, gene not recorded (protein transketolase)
   enzyme: transketolase [Escherichia coli], encoded by tktA (b2935); cofactors: thiamine diphosphate, Mn2+; inhibited by superoxide (irreversible); located in cytosol
   enzyme: transketolase [Mycoplasma pneumoniae], encoded by tktA (MPN_082); cofactors: thiamine diphosphate
   enzyme: transketolase [Escherichia coli], encoded by tktB (b2465); located in cytosol
   enzyme: D-fructose 6-phosphate:D-glyceraldehyde-3-phosphate glycolaldehydetransferase [Synechocystis sp. PCC 6803], encoded by tktA
   follows step 2
7. glycerone phosphate + D-erythrose 4-phosphate <=> D-sedoheptulose 1,7-bisphosphate (EC 4.1.2.13; SEDOBISALDOL-RXN)
   enzyme: sedoheptulose-1,7-bisphosphate aldolase, gene not recorded
   enzyme: sedoheptulose-1,7-bisphosphate aldolase, gene not recorded; cofactors: Zn2+
   enzyme: sedoheptulose bisphosphate aldolase [Escherichia coli], encoded by fbaA (b2925); located in cell wall (sensu Gram-negative Bacteria), inner membrane (sensu Gram-negative Bacteria), cytosol
   enzyme: sedoheptulose-1,7-bisphosphate aldolase [Synechocystis sp. PCC 6803], encoded by fbaA (sll0018), fbaB (slr0943)
   follows step 3
8. H2O + D-sedoheptulose 1,7-bisphosphate => D-sedoheptulose 7-phosphate + phosphate (EC 3.1.3.37; SEDOHEPTULOSE-BISPHOSPHATASE-RXN)
   enzyme: sedoheptulose bisphosphatase [Synechocystis sp. PCC 6803], encoded by slr2094; inhibited by AMP
9. D-sedoheptulose 7-phosphate + D-glyceraldehyde 3-phosphate <=> D-ribose 5-phosphate + D-xylulose 5-phosphate (EC 2.2.1.1; 1TRANSKETO-RXN)
   enzyme: sedoheptulose-7-phosphate:D-glyceraldehyde-3-phosphate glycoaldehyde transferase, gene not recorded (protein transketolase)
   enzyme: transketolase [Escherichia coli], encoded by tktB (b2465); located in cytosol
   enzyme: transketolase [Escherichia coli], encoded by tktA (b2935); cofactors: thiamine diphosphate, Mn2+, Mg2+; inhibited by aldehydo-D-arabinose 5-phosphate (competitive), 2'-methoxythiamine pyrophosphate; located in cytosol
   enzyme: sedoheptulose-7-phosphate:D-glyceraldehyde-3-phosphate glycoaldehyde transferase [Synechocystis sp. PCC 6803], encoded by tktA
   follows step 2
10. D-xylulose 5-phosphate <=> D-ribulose 5-phosphate (EC 5.1.3.1; RIBULP3EPIM-RXN)
   enzyme: ribulose-phosphate 3-epimerase [Mycoplasma pneumoniae], encoded by rpe (MPN_251)
   enzyme: ribulose phosphate 3-epimerase, gene not recorded
   enzyme: pentose-5-phosphate 3-epimerase, gene not recorded
   enzyme: ribulose-phosphate 3-epimerase [Escherichia coli], encoded by rpe (b3386); cofactors: Fe2+; located in cytosol
   enzyme: pentose-5-phosphate 3-epimerase [Synechocystis sp. PCC 6803], encoded by rpe
   enzyme: pentose-5-phosphate 3-epimerase [Escherichia coli], encoded by rpe
   follows step 6
11. D-ribose 5-phosphate <=> D-ribulose 5-phosphate (EC 5.3.1.6; RIB5PISOM-RXN)
   enzyme: ribose-5-phosphate isomerase A [Escherichia coli], encoded by rpiA (b2914); inhibited by aldehydo-D-arabinose 5-phosphate, AMP; located in cytosol
   enzyme: ribose 5-phosphate isomerase, gene not recorded
   enzyme: ribose-5-phosphate isomerase [Escherichia coli], encoded by rpiB (b4090); inhibited by iodoacetate; located in cytosol
   enzyme: ribose 5-phosphate isomerase [Synechocystis sp. PCC 6803], encoded by rpiA
   follows step 9
12. D-ribulose 5-phosphate + ATP <=> H+ + D-ribulose-1,5-bisphosphate + ADP (EC 2.7.1.19; PHOSPHORIBULOKINASE-RXN)
   enzyme: phosphoribulokinase, gene not recorded
   enzyme: phosphoribulokinase [Arabidopsis thaliana], encoded by PRK (At1g32060)
   enzyme: phosphoribulokinase [Synechocystis sp. PCC 6803], encoded by prk
   follows step 10
13. D-ribulose-1,5-bisphosphate + CO2 + H2O => 2 3-phospho-D-glycerate + 2 H+ (EC 4.1.1.39; RIBULOSE-BISPHOSPHATE-CARBOXYLASE-RXN)
   enzyme: ribulose bisphosphate carboxylase [Arabidopsis thaliana], encoded by RBCS-3B (At5g38410) + RBCL (AtCg00490), RBCL (AtCg00490) + RBCS-1A (At1g67090), RBCS-2B (At5g38420) + RBCL (AtCg00490), RBCS-1B (At5g38430) + RBCL (AtCg00490)
   enzyme: ribulose bisphosphate carboxylase [Synechocystis sp. PCC 6803], encoded by cbbS (slr0012) + cbbL (slr0009); activated by Mg2+ (allosteric)
   enzyme: ribulose bisphosphate carboxylase [Rhodospirillum rubrum], encoded by cbbM (P04718); cofactors: Mg2+
   enzyme: ribulose bisphosphate carboxylase [Thermococcus kodakarensis], encoded by rbcL (TK2290)
14. 3-phospho-D-glycerate <=> 2-phospho-D-glycerate (EC 5.4.2.12; 3PGAREARR-RXN)
   enzyme: 2,3-bisphosphoglycerate-independent phosphoglycerate mutase [Escherichia coli], encoded by gpmM (b3612); cofactors: Mn2+; located in cytosol
   enzyme: 2,3-bisphosphoglycerate-independent phosphoglycerate mutase [Mycoplasma pneumoniae], encoded by pgmI (MPN_628)
   enzyme: phosphoglycerate mutase [Methanothermobacter thermautotrophicus], encoded by apgM1 (MTH_1591), apgM2 (MTH_418)
   enzyme: 2,3-bisphosphoglycerate-independent phosphoglycerate mutase [Methanocaldococcus jannaschii], encoded by apgM1 (MJ1612); activated by Mg2+ (allosteric)
   enzyme: 2,3-bisphosphoglycerate-dependent phosphoglycerate mutase [Zea mays], encoded by PGAM-i (P30792); located in cytosol
   enzyme: phosphoglycerate mutase [Synechococcus elongatus], encoded by pgam1 (Q31R02)
   enzyme: 2,3-bisphosphoglycerate-independent phosphoglycerate mutase [Pyrococcus furiosus], encoded by pgm
15. 2-phospho-D-glycerate <=> phosphoenolpyruvate + H2O (EC 4.2.1.11; 2PGADEHYDRAT-RXN)
   enzyme: phosphoglycerate enolase [Homo sapiens], encoded by ENO2 (P09104), ENO3 (P13929), ENO1 (P06733); located in cytosol
   enzyme: enolase [Pyrococcus furiosus], encoded by eno (PF0215); cofactors: Mn2+, Mg2+; inhibited by citrate (competitive), D-threo-isocitrate
   enzyme: enolase [Saccharomyces cerevisiae], encoded by ENO2 (YHR174W)
   enzyme: enolase, gene not recorded (protein cytosolic enolase); activated by Mg2+; inhibited by diphosphate (competitive), Ni2+ (competitive), 2-phosphoglycolate (competitive), fluoride, Ca2+ (noncompetitive)
   enzyme: enolase, gene not recorded (protein Eno); cofactors: Mg2+; inhibited by phosphate (competitive), fluoride (competitive)
   enzyme: enolase [Hevea brasiliensis], encoded by ENO1 (Q9LEJ0)
   enzyme: enolase [Synechococcus elongatus], encoded by eno (Synpcc7942_0639)
   enzyme: enolase, gene not recorded
   enzyme: phosphopyruvate hydratase [Methanothermobacter thermautotrophicus], encoded by eno (MTH_43)
   enzyme: enolase [Escherichia coli], encoded by eno (b2779); cofactors: Mg2+; inhibited by fluoride; located in cytosol, extracellular space, cytoskeleton
   enzyme: enolase [Streptococcus mutans], encoded by eno (SMU_1247); activated by Mg2+ (allosteric); inhibited by fluoride (competitive), fluoride (noncompetitive), acidulated phosphate fluoride (competitive)
   enzyme: enolase [Mycoplasma pneumoniae], encoded by eno (MPN_606)
   enzyme: enolase [Lactobacillus plantarum], encoded by eno (Q5NJY7)
   enzyme: enolase [Arabidopsis thaliana], encoded by LOC2 (At2g36530); located in cytoplasm
   enzyme: enolase, gene not recorded (protein plastidic enolase); activated by Mg2+; inhibited by Ca2+ (competitive), 2-phosphoglycolate (competitive), diphosphate (competitive), fluoride, Ni2+ (competitive)
   enzyme: enolase [Thermotoga maritima], encoded by eno; located in cytosol
   enzyme: enolase [Methylobacterium extorquens], encoded by eno
16. H+ + phosphoenolpyruvate + ADP => pyruvate + ATP (EC 2.7.1.40; PEPDEPHOS-RXN)
   enzyme: pyruvate kinase, gene not recorded (protein pyruvate kinase α subunit + pyruvate kinase β subunit); cofactors: K+, Mg2+; activated by D-gluconate 6-phosphate (allosteric); inhibited by oxalate, 2-oxoglutarate, citrate
   enzyme: pyruvate kinase, gene not recorded (protein pyruvate kinase subunit); activated by Co2+ (allosteric), Mn2+ (allosteric), Mg2+ (allosteric), phosphoenolpyruvate (allosteric)
   enzyme: pyruvate kinase, gene not recorded (protein pyruvate kinase subunit); cofactors: K+, Mg2+; inhibited by β-D-fructose 1,6-bisphosphate, L-glutamate (allosteric), ATP (allosteric)
   enzyme: pyruvate kinase [Escherichia coli], encoded by pykF (b1676); cofactors: K+, Mg2+; activated by Ca2+, β-D-fructose 1,6-bisphosphate (allosteric), PTSH-MONOMER (allosteric); inhibited by ATP, Ca2+, GTP, succinyl-CoA; located in cytosol
   enzyme: pyruvate kinase [Synechococcus elongatus], encoded by pyk (Q31S39)
   enzyme: pyruvate kinase, gene not recorded (protein pyruvate kinase subunit); activated by Mg2+ (allosteric), Mn2+ (allosteric), β-D-fructose 1,6-bisphosphate (allosteric), ammonium (allosteric), K+ (allosteric); inhibited by phosphate (allosteric)
   enzyme: pyruvate kinase [Lactococcus lactis], encoded by pyk (LL1332); cofactors: Mg2+; activated by β-D-fructose 1,6-bisphosphate (allosteric)
   enzyme: pyruvate kinase [Homo sapiens], encoded by PKLR (P30613)
   enzyme: pyruvate kinase, gene not recorded; cofactors: K+, Mg2+; activated by L-aspartate (allosteric); inhibited by L-glutamate (allosteric), rutin, oxalate, quercetin
   enzyme: pyruvate kinase [Escherichia coli], encoded by pykA (b1854); cofactors: K+, Mg2+; activated by D-ribose 5-phosphate, AMP (allosteric), D-glucose 6-phosphate; inhibited by phosphate (noncompetitive); located in cytosol
   enzyme: pyruvate kinase [Thermotoga maritima], encoded by pyk (TM_0208)
   enzyme: pyruvate kinase, gene not recorded (protein pyruvate kinase subunit); cofactors: K+, Mg2+; activated by L-aspartate, CMP (allosteric), GMP, AMP, phosphate, L-tryptophan, GDP, 3-phospho-D-glycerate, UDP (allosteric); inhibited by oxalate (competitive), ATP (competitive), fumarate, ATP (noncompetitive), oxalate (noncompetitive), Ni2+, Ca2+, citrate
   enzyme: pyruvate kinase [Homo sapiens], encoded by PKM2 (P14618); located in cytosol
   enzyme: pyruvate kinase, gene not recorded
   enzyme: pyruvate kinase, gene not recorded; cofactors: Mn2+, Mg2+; activated by glucose-1,6-bisphosphate, β-D-fructose 1,6-bisphosphate, cyclic-AMP; inhibited by ADP, ATP, L-alanine (allosteric), Ca2+
   enzyme: pyruvate kinase [Thermoproteus tenax], encoded by pyk
   enzyme: pyruvate kinase [Pyrococcus furiosus], encoded by PF1188
   enzyme: pyruvate kinase [Streptococcus sanguinis], encoded by pykF
17. pyruvate + coenzyme A + NAD+ => acetyl-CoA + CO2 + NADH (EC 1.2.1.104; PYRUVDEH-RXN)
   enzyme: pyruvate dehydrogenase [Synechococcus elongatus], encoded by pdhB (Q31RZ4) + pdhA (Q31LU5) + pdhC (Q31PC1) + pdhD (Q31NZ1)
   enzyme: pyruvate dehydrogenase, gene not recorded (protein pyruvate dehydrogenase component E1β subunit + pyruvate dehydrogenase component E1α subunit + pyruvate dehydrogenase dihydrolipoamide acetyltransferase component + pyruvate dehydrogenase dihydrolipoamide dehydrogenase component + pyruvate dehydrogenase dihydrolipoamide dehydrogenase binding protein)
   enzyme: pyruvate dehydrogenase [Ascaris suum], encoded by DLD (Q9XLX6) + AF123459 (Q9XYS5) + DLAT (F1KT84) + PDHA1 (P26267) + PDHB (P26269)
   enzyme: pyruvate dehydrogenase [Mycoplasma pneumoniae], encoded by pdhB (MPN_392) + pdhA (MPN_393) + pdhC (MPN_391) + pdhD (MPN_390)
   enzyme: pyruvate dehydrogenase [Homo sapiens], encoded by PDHA1 (P08559) + PDHB (P11177) + DLAT (P10515) + PDHX (O00330) + DLD (P09622); located in mitochondrion
   enzyme: pyruvate dehydrogenase, gene not recorded (protein pyruvate dehydrogenase + dihydrolipoyl transacetylase + dihydrolipoyl dehydrogenase); cofactors: Mg2+; activated by palmitate; inhibited by oleate, NADH, acetyl-CoA
   enzyme: pyruvate dehydrogenase [Escherichia coli], encoded by lpd (b0116) + aceE (b0114); cofactors: thiamine diphosphate, FAD, Mg2+; located in inner membrane (sensu Gram-negative Bacteria), cytosol
   enzyme: pyruvate dehydrogenase [Escherichia coli], encoded by aceF
18. 2 acetyl-CoA <=> acetoacetyl-CoA + coenzyme A (EC 2.3.1.16, 2.3.1.9; ACETYL-COA-ACETYLTRANSFER-RXN)
   enzyme: acetyl-CoA C-acetyltransferase [Pseudomonas simiae], encoded by PS417_10515 (A0A1N7U0F8)
   enzyme: acetyl-CoA acetyltransferase [Homo sapiens], encoded by ACAT1 (P24752); activated by Na+ (allosteric), K+ (allosteric)
   enzyme: acetyl-CoA C-acetyltransferase [Enterococcus faecalis], encoded by mvaE (Q9FD70); inhibited by coenzyme A (competitive)
   enzyme: acetyl-CoA acetyltransferase [Clostridium kluyveri], encoded by thlA1 (A5N3I5); cofactors: L-selenomethionine
   enzyme: acetyl-CoA C-acetyltransferase, gene not recorded (protein acetyl-CoA C-acetyltransferase monomer)
   enzyme: acetyl-CoA acetyltransferase [Cupriavidus necator], encoded by phbA (H16_A1438)
   enzyme: acetyl-CoA C-acetyltransferase [Cupriavidus necator], encoded by bktB (H16_A1445)
   enzyme: acetoacetyl-CoA β-ketothiolase [Metallosphaera sedula], encoded by Msed_0656 (A4YEH9)
   enzyme: acetoacetyl-CoA thiolase, gene not recorded
   enzyme: acetyl-CoA acetyltransferase [Escherichia coli], encoded by atoB (b2224); inhibited by acetoacetyl-CoA; located in cytosol
   enzyme: acetyl-CoA acetyltransferase [Cereibacter sphaeroides], encoded by phaA (Q3IZW1)
   enzyme: acetyl-CoA acetyltransferase [Homo sapiens], encoded by ACAT2 (Q9BWD1)
   enzyme: acetyl-CoA acetyltransferase [Clostridium acetobutylicum], encoded by thl (CA_C2873); inhibited by iodoacetamide, 5,5'-dithio-bis-2-nitrobenzoate, coenzyme A (competitive), ATP, butanoyl-CoA; located in cytosol
   enzyme: acetyl-CoA C-acetyltransferase [Methylibium petroleiphilum PM1], encoded by Mpe_A3367 (A2SL81)
   enzyme: acetyl-CoA acetyltransferase [Saccharomyces cerevisiae], encoded by ERG10 (YPL028W); located in cytoplasm
   enzyme: acetyl-CoA acetyltransferase [Arabidopsis thaliana], encoded by AACT2, AACT1
   enzyme: acetyl-CoA acetyltransferase [Methanothermococcus thermolithotrophicus], encoded by mvaE (A0A384E138)
19. acetoacetyl-CoA + NADPH + H+ => (3R)-3-hydroxybutanoyl-CoA + NADP+ (EC 1.1.1.36; RXN-5901)
   enzyme: acetoacetyl-CoA reductase [Zoogloea ramigera], encoded by phbB (P23238)
   enzyme: acetoacetyl-CoA reductase [Cupriavidus necator], encoded by phbB (D3UAK7)
   enzyme: 3-hydroxybutyryl-CoA dehydrogenase, gene not recorded (protein 3-hydroxybutyryl-CoA dehydrogenase subunit); inhibited by p-chloromercuribenzoate
   enzyme: acetoacetyl-CoA reductase [Cereibacter sphaeroides], encoded by phaB (Q3IZW0)
20. (3R)-3-hydroxybutanoyl-CoA + H2O => (R)-3-hydroxybutanoate + coenzyme A + H+ (EC 3.1.2.-; RXN-14255)
   enzyme: (R)-3-hydroxybutanoyl-CoA thioesterase [Escherichia coli], encoded by tesB (b0452); located in cytosol
21. acetoacetyl-CoA + NADH + H+ <=> (S)-3-hydroxybutanoyl-CoA + NAD+ (EC 1.1.1.35; RXN-11662)
   enzyme: (S)-3-hydroxybutanoyl-CoA dehydrogeanse [Methylibium petroleiphilum PM1], encoded by mdpX (A2SP28)
   enzyme: (S)-3-hydroxybutyryl-CoA dehydrogenase [Metallosphaera sedula], encoded by Msed_0399 (A4YDS4)
   enzyme: hydroxybutyryl-coA dehydrogenase [Clostridium acetobutylicum], encoded by hbd (CA_C2708)
   enzyme: (S)-3-hydroxybutyryl-CoA dehydrogenase [Clostridium beijerinckii], encoded by hbd (Q8RMI3)
   follows step 18
22. (S)-3-hydroxybutanoyl-CoA + H2O => (S)-3-hydroxybutanoate + coenzyme A + H+ (EC 3.1.2.-; RXN-14251)
   enzyme: (S)-3-hydroxybutanoyl-CoA thioesterase [Escherichia coli], encoded by tesB (b0452); located in cytosol
23. hν + a reduced plastocyanin + an oxidized ferredoxin [iron-sulfur] cluster [out] => an oxidized plastocyanin + a reduced ferredoxin [iron-sulfur] cluster [out] (EC 1.97.1.12; RXN-15479)
   enzyme: photosystem I [Synechocystis sp. PCC 6803], encoded by psaK2 (sll0629) + psaM (smr0005) + psaL (slr1655) + psaK1 (ssr0390) + psaJ (sml0008) + psaL (smr0004) + psaF (sll0819) + psaE (ssr2831) + psaD (slr0737) + psaC (ssl0563) + psaA (slr1834) + psaB (slr1835); located in thylakoid membrane
   enzyme: ferredoxin oxidoreductase [Chlamydomonas reinhardtii], encoded by psaC (Q00914); located in chloroplast
   enzyme: photosystem I [Arabidopsis thaliana], encoded by PsaO (At1g08380) + PsaG (At1g55670) + PsaK (At1g30380) + PsaF (At1g31330) + PsaH1 (At3g16140) + PsaL (At4g12800) + psaE2 (At2g20260) + psaC (AtCg01060) + psaD1 (At4g02770) + psaA (AtCg00350) + psaB (AtCg00340); located in plastid
   enzyme: photosystem I [Synechococcus elongatus], encoded by psaL (Synpcc7942_2342) + psaK (Q31R80) + psaJ (Synpcc7942_1249) + psaI (P95823) + psaF (Q31NT9) + psaE (Synpcc7942_1322) + psaD (Q31PI7) + psaC (Synpcc7942_0535) + psaA (Synpcc7942_2049) + psaB (Synpcc7942_2048); located in thylakoid membrane
   enzyme: photosystem I [Chlamydomonas reinhardtii], encoded by PsaO (A8JCL6) + PsaL (A8IL32) + PsaK (P14225) + psaJ (P59777) + PsaI (A8IFG7) + PsaH (P13352) + PsaG (P14224) + PsaF (P12356) + PsaE (P12352) + PsaD (Q39615) + psaC (Q00914) + psaB (P09144) + psaA (P12154); located in chloroplast
   enzyme: photosystem I [Chlamydomonas reinhardtii], encoded by PsaN (Q9AXJ2); located in chloroplast thylakoid membrane
   enzyme: photosystem I, encoded by PsaN (P49107;P49107)
   follows step 24
24. a plastoquinol + 2 oxidized plastocyanin + 2 H+ [out] => a plastoquinone + 2 reduced plastocyanin + 4 H+ (EC 7.1.1.6; PLASTOQUINOL--PLASTOCYANIN-REDUCTASE-RXN)
   enzyme: plastoquinol-plastocyanin reductase [Chlamydomonas reinhardtii], encoded by petA (P23577) + petB (Q00471) + petD (P23230) + petG (Q08362) + petL (P50369) + PETN (CHLREDRAFT_177155) + petM (Q42496) + petC (P49728)
   enzyme: plastoquinol-plastocyanin reductase [Synechococcus elongatus], encoded by petC (Synpcc7942_1232) + petM (Synpcc7942_2426) + petD (Synpcc7942_2332) + petG (Synpcc7942_1479) + petN (Synpcc7942_0475) + petB (Synpcc7942_2331) + petA (Synpcc7942_1231)
   follows step 25
25. hν + 2 plastoquinone + 4 H+ [out] + 2 H2O => 2 plastoquinol + 4 H+ + oxygen (EC 1.10.3.9; PSII-RXN)
   enzyme: photosystem II [Synechococcus elongatus], encoded by psbA1 (Synpcc7942_0424) + psbD1 (Synpcc7942_0655) + psbE (Synpcc7942_1177) + psbF (Synpcc7942_1176) + psbB (Synpcc7942_0697) + psbC (Synpcc7942_0656) + psbH (Synpcc7942_0225) + psbM (Synpcc7942_0699) + psbN (Synpcc7942_0224) + psbO (Synpcc7942_0294) + psbT (Synpcc7942_0696) + psbU (Synpcc7942_1882) + psbI (Synpcc7942_1705) + psbJ (Synpcc7942_1174) + psbK (Synpcc7942_0456) + psbL (Synpcc7942_1175) + psbV (Synpcc7942_2010) + psbX (Synpcc7942_2016)
   enzyme: photosystem II [Synechocystis sp. PCC 6803 substr. Kazusa], encoded by psbX (sml0002) + psb28 (sll1398) + psbV (sll0258) + psbU (sll1194) + psbO (sll0427) + psbN (smr0009) + psbM (sml0003) + psbL (smr0007) + psbK (sml0005) + psbJ (smr0008) + psbI (sml0001) + psbH (ssl2598) + psbC (sll0851) + psbB (slr0906) + psbA1 (slr1181) + psbD (sll0849); cofactors: Fe2+, Ca2+
   enzyme: photosystem II [Chlamydomonas reinhardtii], encoded by Lhcb4 (Q93WD2) + PSBO (P12853) + PSBQ (P12852) + psbT (P37256) + psbM (P92277) + psbL (P32974) + psbJ (O19930) + psbH (P22666) + psbA (P07753) + psbD (P06007) + psbE (P48268) + psbB (P37255) + psbC (P10898) + psbK (P18263) + psbW (Q9SPI9) + psbZ (P92276)
   enzyme: photosystem II [Arabidopsis thaliana], encoded by PSBS (At1g44575) + PSBQ1 (At4g21280) + PPD1 (At4g15510) + PPD3 (At1g76450) + PPD4 (At1g77090) + PPD5 (At5g11450) + PPD6 (At3g56650) + psbI (AtCg00080) + psbH (AtCg00710) + psbE (AtCg00580) + psbC (AtCg00280) + psbB (AtCg00680) + PSBO1 (At5g66570) + PSBR (At1g79040) + PSBY (At1g67740) + ALB3 (At2g28800) + PSBW (At2g30570) + psbD (AtCg00270) + psbA (AtCg00020)
26. NADP+ + H+ + 2 reduced ferredoxin [iron-sulfur] cluster <=> 2 oxidized ferredoxin [iron-sulfur] cluster + NADPH (EC 1.18.1.2; 1.18.1.2-RXN)
   enzyme: ferredoxin—NADP+ reductase [Saccharomyces cerevisiae], encoded by ARH1 (YDR376W)
   enzyme: ferredoxin-NADP oxidoreductase [Synechococcus elongatus], encoded by petH (Q31PL1); cofactors: FAD; located in thylakoid membrane
   enzyme: ferredoxin-NADP+ reductase [Escherichia coli], encoded by fpr (b3924); cofactors: FAD

Genes (172): PGK2, pgk, PGK, PGK1, GapA-1, tpiA, TPI1, CTIMC, MJ1585, ALDOC, FBA2, ALDOA, fbaA, aroA', FBA1, fbaB, fba, ALDOB, FINS1, fbp, FBP1, slr2094, FBP2, glpX, HCEF1, phoA, ybhA, yggF, tktA, tktB, rpe, rpiA, rpiB, PRK, prk, RBCS-3B, RBCL, cbbS, cbbL, RBCS-1A, RBCS-2B, RBCS-1B, cbbM, rbcL, gpmM, pgmI, apgM1, PGAM-i, apgM2, pgam1, pgm, ENO2, eno, ENO1, ENO3, LOC2, pykF, pyk, PKLR, pykA, PKM2, PF1188, pdhB, pdhA, pdhC, pdhD, DLD, AF123459, DLAT, PDHA1, PDHB, PDHX, lpd, aceE, aceF, PS417_10515, ACAT1, mvaE, thlA1, phbA, bktB, Msed_0656, atoB, phaA, ACAT2, thl, Mpe_A3367, ERG10, AACT2, AACT1, phbB, phaB, tesB, mdpX, Msed_0399, hbd, psaK2, psaM, psaL, psaK1, psaJ, psaF, psaE, psaD, psaC, psaA, psaB, PsaO, PsaG, PsaK, PsaF, PsaH1, PsaL, psaE2, psaD1, psaK, psaI, PsaI, PsaH, PsaE, PsaD, PsaN, petA, petB, petD, petG, petL, PETN, petM, petC, petN, psbA1, psbD1, psbE, psbF, psbB, psbC, psbH, psbM, psbN, psbO, psbT, psbU, psbI, psbJ, psbK, psbL, psbV, psbX, psb28, psbD, Lhcb4, PSBO, PSBQ, psbA, psbW, psbZ, PSBS, PSBQ1, PPD1, PPD3, PPD4, PPD5, PPD6, PSBO1, PSBR, PSBY, ALB3, PSBW, ARH1, petH, fpr
